# tetratricopeptide repeat protein 21B
KEGG ortholog K19673
Symbol: TTC21B, IFT139B

Diseases:
- Joubert syndrome and related disorders (H00530)
- Nephronophthisis (H00537)
- Asphyxiating thoracic dystrophy (H00751)
- Short-rib thoracic dysplasia (H02157)

Functional classification:
- KEGG Orthology (KO) > Brite Hierarchies > Protein families: signaling and cellular processes > Cilium and associated proteins
- Cilium and associated proteins > Primary cilia and associated proteins > Intraflagellar transport (IFT) complex A

Genes in model organisms:
- Homo sapiens (human): TTC21B
- Mus musculus (house mouse): Ttc21b
- Caenorhabditis elegans (nematode): ift-139
- Rattus norvegicus (rat): Ttc21b
- Danio rerio (zebrafish): ttc21b

References:
- Huynh Cong E et al. A homozygous missense mutation in the ciliary gene TTC21B causes familial FSGS. J Am Soc Nephrol 25:2435-43 (2014) doi:10.1681/ASN.2013101126
